One subsystem of OptFlux repository model iSO783, a genome-scale metabolic model of Shewanella oneidensis MR-1: 25 reactions and 13 genes.

reaction | equation | compartment | EC | gene rule | PMID
acetyl CoA carboxylase | Acetyl CoA + ATP + Bicarbonate -> ADP + H + Malonyl CoA + Phosphate | cytosol | 6.4.1.2 | SO0511 and SO0840 | -
Malonyl CoA ACP transacylase | acyl carrier protein + Malonyl CoA <-> Coenzyme A + Malonyl acyl carrier protein | cytosol | 2.3.1.39 | SO2777 | -
Acyl acyl carrier proteinmalonyl acyl carrier protein C acyltransferase decarboxylating | Acetyl ACP + H + Malonyl acyl carrier protein -> acyl carrier protein + Acetoacetyl ACP + CO2 | cytosol | 2.3.1.41 | SO2774 or SO3072 | -
Acetyl CoA ACP transacylase | acyl carrier protein + Acetyl CoA <-> Acetyl ACP + Coenzyme A | cytosol | 2.3.1.38 | SO2778 or SO1742 or SO2901 or SO2853 | -
Fatty acid biosynthesis n C120 | Acetoacetyl ACP + 14 H + 4 Malonyl acyl carrier protein + 10 Nicotinamide adenine dinucleotide phosphate reduced -> 4 acyl carrier protein + 4 CO2 + Dodecanoyl ACP n C120ACP + 5 H2O + 10 Nicotinamide adenine dinucleotide phosphate | cytosol | - | (SO1856 and SO2774 and SO2776 and SO1800) or (SO3072 and SO2776 and SO1800 and SO1640) or (SO2774 and SO2776 and SO1800 and SO1640) or (SO1856 and SO3072 and SO2776 and SO1800) | -
3 hydroxy myristoyl ACP synthesis | Dodecanoyl ACP n C120ACP + 2 H + Malonyl acyl carrier protein + Nicotinamide adenine dinucleotide phosphate reduced -> 3R 3 Hydroxytetradecanoyl acyl carrier protein + acyl carrier protein + CO2 + Nicotinamide adenine dinucleotide phosphate | cytosol | - | (SO3072 and SO2776) or (SO2774 and SO2776) | -
Fatty acid biosynthesis n C140 | Acetoacetyl ACP + 17 H + 5 Malonyl acyl carrier protein + 12 Nicotinamide adenine dinucleotide phosphate reduced -> 5 acyl carrier protein + 5 CO2 + 6 H2O + Myristoyl ACP n C140ACP + 12 Nicotinamide adenine dinucleotide phosphate | cytosol | - | (SO1856 and SO2774 and SO2776 and SO1800) or (SO2774 and SO2776 and SO1800 and SO1640) or (SO3072 and SO2776 and SO1800 and SO1640) or (SO1856 and SO3072 and SO2776 and SO1800) | -
Fatty acid biosynthesis n C160 | Acetoacetyl ACP + 20 H + 6 Malonyl acyl carrier protein + 14 Nicotinamide adenine dinucleotide phosphate reduced -> 6 acyl carrier protein + 6 CO2 + 7 H2O + 14 Nicotinamide adenine dinucleotide phosphate + Palmitoyl ACP n C160ACP | cytosol | - | (SO1856 and SO3072 and SO2776 and SO1800) or (SO2774 and SO2776 and SO1800 and SO1640) or (SO1856 and SO2774 and SO2776 and SO1800) or (SO3072 and SO2776 and SO1800 and SO1640) | -
Fatty acid biosynthesis n C161 | Acetoacetyl ACP + 19 H + 6 Malonyl acyl carrier protein + 13 Nicotinamide adenine dinucleotide phosphate reduced -> 6 acyl carrier protein + 6 CO2 + 7 H2O + Hexadecenoyl ACP n C161ACP + 13 Nicotinamide adenine dinucleotide phosphate | cytosol | - | SO1856 and SO3072 and SO2776 and SO1800 and SO1640 | -
Fatty acid biosynthesis n C180 | Acetoacetyl ACP + 23 H + 7 Malonyl acyl carrier protein + 16 Nicotinamide adenine dinucleotide phosphate reduced -> 7 acyl carrier protein + 7 CO2 + 8 H2O + 16 Nicotinamide adenine dinucleotide phosphate + Octadecanoyl ACP n C180ACP | cytosol | - | (SO1856 and SO3072 and SO2776 and SO1800) or (SO1856 and SO2774 and SO2776 and SO1800) or (SO3072 and SO2776 and SO1800 and SO1640) or (SO2774 and SO2776 and SO1800 and SO1640) | -
Fatty acid biosynthesis n C181 | Acetoacetyl ACP + 22 H + 7 Malonyl acyl carrier protein + 15 Nicotinamide adenine dinucleotide phosphate reduced -> 7 acyl carrier protein + 7 CO2 + 8 H2O + 15 Nicotinamide adenine dinucleotide phosphate + Octadecenoyl ACP n C181ACP | cytosol | - | SO1856 and SO3072 and SO2774 and SO2776 and SO1800 and SO1640 | -
b ketoacyl synthetase Iso C130 | Iso C70 ACP + 9 H + 3 Malonyl acyl carrier protein + 6 Nicotinamide adenine dinucleotide phosphate reduced -> 3 acyl carrier protein + 3 CO2 + Iso C130 ACP + 3 H2O + 6 Nicotinamide adenine dinucleotide phosphate | cytosol | 2.3.1.41 | (SO1856 and SO3072 and SO2776 and SO1800) or (SO1856 and SO2774 and SO2776 and SO1800) or (SO3072 and SO2776 and SO1800 and SO1640) or (SO2774 and SO2776 and SO1800 and SO1640) | -
b ketoacyl synthetase Iso C140 | Iso C60 ACP + 12 H + 4 Malonyl acyl carrier protein + 8 Nicotinamide adenine dinucleotide phosphate reduced -> 4 acyl carrier protein + 4 CO2 + Iso C140 ACP + 4 H2O + 8 Nicotinamide adenine dinucleotide phosphate | cytosol | 2.3.1.41 | (SO1856 and SO3072 and SO2776 and SO1800) or (SO1856 and SO2774 and SO2776 and SO1800) or (SO3072 and SO2776 and SO1800 and SO1640) or (SO2774 and SO2776 and SO1800 and SO1640) | -
b ketoacyl synthetase Iso C150 | Iso C70 ACP + 12 H + 4 Malonyl acyl carrier protein + 8 Nicotinamide adenine dinucleotide phosphate reduced -> 4 acyl carrier protein + 4 CO2 + iso C150 ACP + 4 H2O + 8 Nicotinamide adenine dinucleotide phosphate | cytosol | 2.3.1.41 | (SO1856 and SO3072 and SO2776 and SO1800) or (SO1856 and SO2774 and SO2776 and SO1800) or (SO3072 and SO2776 and SO1800 and SO1640) or (SO2774 and SO2776 and SO1800 and SO1640) | -
b ketoacyl synthetase C150 | Fatty Acid n C50 ACP + 15 H + 5 Malonyl acyl carrier protein + 10 Nicotinamide adenine dinucleotide phosphate reduced -> 5 acyl carrier protein + 5 CO2 + 5 H2O + 10 Nicotinamide adenine dinucleotide phosphate + pentadecanoyl ACP n C150ACP | cytosol | 2.3.1.41 | (SO1856 and SO3072 and SO2776 and SO1800) or (SO1856 and SO2774 and SO2776 and SO1800) or (SO3072 and SO2776 and SO1800 and SO1640) or (SO2774 and SO2776 and SO1800 and SO1640) | -
Fatty acid biosynthesis n C151 | 17 H + 6 Malonyl acyl carrier protein + 11 Nicotinamide adenine dinucleotide phosphate reduced + Propanoyl CoA -> 5 acyl carrier protein + 6 CO2 + Coenzyme A + 6 H2O + 11 Nicotinamide adenine dinucleotide phosphate + pentadecenoyl ACP C151ACP | cytosol | - | SO1856 and SO3072 and SO2774 and SO2776 and SO1800 and SO1640 | -
b ketoacyl synthetase Iso C160 | Iso C60 ACP + 15 H + 5 Malonyl acyl carrier protein + 10 Nicotinamide adenine dinucleotide phosphate reduced -> 5 acyl carrier protein + 5 CO2 + Iso C160 ACP + 5 H2O + 10 Nicotinamide adenine dinucleotide phosphate | cytosol | 2.3.1.41 | (SO1856 and SO3072 and SO2776 and SO1800) or (SO1856 and SO2774 and SO2776 and SO1800) or (SO3072 and SO2776 and SO1800 and SO1640) or (SO2774 and SO2776 and SO1800 and SO1640) | -
b ketoacyl synthetase Iso C170 | Iso C70 ACP + 15 H + 5 Malonyl acyl carrier protein + 10 Nicotinamide adenine dinucleotide phosphate reduced -> 5 acyl carrier protein + 5 CO2 + Iso C170 ACP + 5 H2O + 10 Nicotinamide adenine dinucleotide phosphate | cytosol | 2.3.1.41 | (SO1856 and SO3072 and SO2776 and SO1800) or (SO1856 and SO2774 and SO2776 and SO1800) or (SO3072 and SO2776 and SO1800 and SO1640) or (SO2774 and SO2776 and SO1800 and SO1640) | -
b ketoacyl synthetase C170 | Fatty Acid n C50 ACP + 18 H + 6 Malonyl acyl carrier protein + 12 Nicotinamide adenine dinucleotide phosphate reduced -> 6 acyl carrier protein + 6 CO2 + 6 H2O + heptadecanoyl ACP n C170ACP + 12 Nicotinamide adenine dinucleotide phosphate | cytosol | 2.3.1.41 | (SO1856 and SO3072 and SO2776 and SO1800) or (SO1856 and SO2774 and SO2776 and SO1800) or (SO3072 and SO2776 and SO1800 and SO1640) or (SO2774 and SO2776 and SO1800 and SO1640) | -
b ketoacyl synthetase C171 | 20 H + 7 Malonyl acyl carrier protein + 13 Nicotinamide adenine dinucleotide phosphate reduced + Propanoyl CoA -> 6 acyl carrier protein + 7 CO2 + Coenzyme A + 7 H2O + heptadecenoyl ACP C171ACP + 13 Nicotinamide adenine dinucleotide phosphate | cytosol | 2.3.1.41 | SO1856 and SO3072 and SO2774 and SO2776 and SO1800 and SO1640 | -
Fatty acid biosynthesis n C50 | 3 H + Malonyl acyl carrier protein + 2 Nicotinamide adenine dinucleotide phosphate reduced + Propanoyl CoA -> CO2 + Coenzyme A + Fatty Acid n C50 ACP + H2O + 2 Nicotinamide adenine dinucleotide phosphate | cytosol | - | (SO1856 and SO2776 and SO2778 and SO1800) or (SO1856 and SO2776 and SO2901 and SO1800) or (SO1856 and SO2776 and SO1742 and SO1800) or (SO1856 and SO2776 and SO2853 and SO1800) or (SO2776 and SO2778 and SO1800 and SO1640) or (SO2776 and SO2901 and SO1800 and SO1640) or (SO2776 and SO1742 and SO1800 and SO1640) or (SO2776 and SO2853 and SO1800 and SO1640) | -
b ketoacyl synthetase Iso C60 | 3 H + Isobutyryl CoA + Malonyl acyl carrier protein + 2 Nicotinamide adenine dinucleotide phosphate reduced -> CO2 + Coenzyme A + Iso C60 ACP + H2O + 2 Nicotinamide adenine dinucleotide phosphate | cytosol | 2.3.1.41 | (SO1856 and SO2776 and SO2778 and SO1800) or (SO1856 and SO2776 and SO2901 and SO1800) or (SO1856 and SO2776 and SO1742 and SO1800) or (SO1856 and SO2776 and SO2853 and SO1800) or (SO2776 and SO2778 and SO1800 and SO1640) or (SO2776 and SO2901 and SO1800 and SO1640) or (SO2776 and SO1742 and SO1800 and SO1640) or (SO2776 and SO2853 and SO1800 and SO1640) | -
b ketoacyl synthetase Iso C70 | 3 H + Isovaleryl CoA + Malonyl acyl carrier protein + 2 Nicotinamide adenine dinucleotide phosphate reduced -> CO2 + Coenzyme A + Iso C70 ACP + H2O + 2 Nicotinamide adenine dinucleotide phosphate | cytosol | 2.3.1.41 | (SO1856 and SO2776 and SO2778 and SO1800) or (SO1856 and SO2776 and SO1742 and SO1800) or (SO1856 and SO2776 and SO2901 and SO1800) or (SO1856 and SO2776 and SO2853 and SO1800) or (SO2776 and SO2778 and SO1800 and SO1640) or (SO2776 and SO2901 and SO1800 and SO1640) or (SO2776 and SO1742 and SO1800 and SO1640) or (SO2776 and SO2853 and SO1800 and SO1640) | -
b ketoacyl synthase | Acetyl CoA + H + Malonyl acyl carrier protein -> Acetoacetyl ACP + CO2 + Coenzyme A | cytosol | 2.3.1.180 | SO2778 or SO2901 or SO1742 or SO2853 | -
Malonyl ACP decarboxylase | H + Malonyl acyl carrier protein -> Acetyl ACP + CO2 | cytosol | 2.3.1, 4.1.1.87 | SO3072 | -

Subsystem: Fatty Acid Synthesis